Relations of Homo sapiens KRTAP5-3 in Comparative Toxicogenomics Database, through Pathway Commons

KRTAP5-3 is affected by Lactic Acid [PMID 30851411].